One subsystem of Curated model of A. baumannii AYE (BioModels MODEL2406250007), a genome-scale metabolic model of Acinetobacter baumannii AYE: 1 reaction.

Boundary reactions, cytosol, enters the system: Acyl carrier protein.

Subsystem: Intracellular source/sink